A compound

Properties:
- Formula: C33H60O10. nI2

This compound is Nonoxynol-9 iodine.
KEGG compound C18612

Cross-references:
- CAS: 94349-40-3
- PubChem: 124489286
- ChEBI: 81865
